pyruvate fermentation to butanoate

Source: MetaCyc pathway diagram

Processes:
1. 2 acetyl-CoA <=> coenzyme A + acetoacetyl-CoA
   catalysed by: acetyl-CoA C-acetyltransferase; Erg10; acetoacetyl-CoA thiolase; cytosolic acetyl-CoA acetyltransferase; mitochondrial acetyl-CoA acetyltransferase (needs or is activated by Na+ [mitochondrial matrix], K+ [mitochondrial matrix]); PhbA; acetyl-CoA acetyltransferase; AtoB (inhibited by acetoacetyl-CoA); Thl (inhibited by coenzyme A, iodoacetamide, 5,5'-dithio-bis-2-nitrobenzoate, butanoyl-CoA, ATP); PhaA; MvaE (inhibited by coenzyme A); BktB
2. H+ + NADH + acetoacetyl-CoA => (S)-3-hydroxybutanoyl-CoA + NAD+
   catalysed by: Hbd; MdpX; crotonyl-CoA hydratase/(S)-3-hydroxybutyryl-CoA dehydrogenase
3. (S)-3-hydroxybutanoyl-CoA <=> H2O + crotonyl-CoA
   catalysed by: Ech; crotonyl-CoA hydratase/(S)-3-hydroxybutyryl-CoA dehydrogenase; crotonase; enoyl-CoA hydratase; Crt (inhibited by crotonyl-CoA)
4. crotonyl-CoA + a reduced electron-transfer flavoprotein <=> H+ + an oxidized electron-transfer flavoprotein + butanoyl-CoA
   catalysed by: Bcd; butyryl-CoA dehydrogenase; SCAD
5. phosphate + butanoyl-CoA <=> butanoyl phosphate + coenzyme A
   catalysed by: Ptb (inhibited by ADP, NADP+, butanoyl-CoA, AMP, butanoyl phosphate, ATP, phosphate, NADPH)
6. ADP + butanoyl phosphate <=> ATP + butanoate
   catalysed by: Buk (inhibited by iodoacetamide)
7. coenzyme A + pyruvate + 2 an oxidized ferredoxin [iron-sulfur] cluster <=> CO2 + acetyl-CoA + 2 a reduced ferredoxin [iron-sulfur] cluster + H+
   catalysed by: pyruvate synthase (PorC, PorB, PorD, PorA); pyruvate:ferredoxin oxidoreductase (PorD, PorG, PorB, PorA, PorE); pyruvate:ferredoxin oxidoreductase (β subunit, α subunit) (needs or is activated by thiamine diphosphate, a [4Fe-4S] iron-sulfur cluster) (inhibited by coenzyme A); pyruvate-ferredoxin oxidoreductase; Cre11.g473950.t1.1; PfoA (needs or is activated by thiamine diphosphate) (inhibited by coenzyme A); pyruvate synthase; pyruvate decarboxylase / pyruvate ferredoxin oxidoreductase (PorA, PorD, PorG, PorB); pyruvate:ferredoxin oxidoreductase (PorC, PorB, PorD, PorA) (needs or is activated by a [4Fe-4S] iron-sulfur cluster, a [2Fe-2S] iron-sulfur cluster, thiamine diphosphate) (inhibited by nitrite); pyruvate synthase (PorA, PorC, PorD, PorB); PfoA (needs or is activated by thiamine diphosphate, a [4Fe-4S] iron-sulfur cluster) (inhibited by acetyl-CoA); OFOR (2-oxoacid:ferredoxin oxidoreductase β subunit, 2-oxoacid:ferredoxin oxidoreductase α subunit); pyruvate:ferredoxin oxidoreductase

Identifier: CENTFERM-PWY
